Ligand: GABRB2
Organism: Homo sapiens
Protein name: Gamma-aminobutyric acid receptor subunit beta-2

Receptors in cell-cell communication lists:
HTR1A (5-hydroxytryptamine receptor 1A): listed by Cellinker (via LIANA)